EC 3.1.1.72: acetylxylan esterase (BRENDA) (part 2 of 6)
Reaction: acetylxylan + 3 H2O = 3 acetic acid + xylan

Chavez, R.; Schachter, K.; Navarro, C.; Peirano, A.; Bull, P.; Eyzaguirre, J. The acetyl xylan esterase II gene from Penicillium purpurogenum is differentially expressed in several carbon sources, and tightly regulated by pH (2004), Biol. Res., 37, 107-113.
Organisms: Talaromyces purpureogenus
Protein: axe-2 (O59893) (gene axeII)
Reaction and mechanism: acetylxylan + 3 H2O = 3 acetic acid + xylan (catalyses the hydrolysis of acetyl groups from polymeric xylan, acetylated xylose, acetylated glucose, alpha-naphthyl acetate, p-nitrophenyl acetate but not from triacetylglycerol. Does not act on acetylated mannan or pectin.)
Substrates and products: acetylated xylan + H2O -> xylan + acetate
Activators (+): xylan (induces enzyme expression, gene axeII); xylitol (slightly induces enzyme expression, gene axeII); xylose (slightly induces enzyme expression, gene axeII)
Inhibitors (-): glucose (represses enzyme expression, gene axeII)
pH range: enzyme expression from gene axeII is strictly regulated by the pH value, axeII transcript appears only at neutral pH
Names used: acetyl xylan esterase II

Mukhopadhyay, A.; Hazra, P.P.; Sengupta, T.; Saha, R.; Nandi, R.; Sengupta, S. Protein-protein interaction conferring stability to an extracellular acetyl (xylan) esterase produced by Termitomyces clypeatus (2003), Biotechnol. Prog., 19, 720-726.
Organisms: Termitomyces clypeatus
Reaction and mechanism: acetylxylan + 3 H2O = 3 acetic acid + xylan (catalyses the hydrolysis of acetyl groups from polymeric xylan, acetylated xylose, acetylated glucose, alpha-naphthyl acetate, p-nitrophenyl acetate but not from triacetylglycerol. Does not act on acetylated mannan or pectin.)
Substrates and products: 4-nitrophenyl acetate + H2O -> 4-nitrophenol + acetate; acetylated xylan + H2O -> xylan + acetate (substrate from birchwood); alpha-naphthyl acetate is a poor substrate
Metals and ions: Fe2+ (about 25% activation); Mg2+ (about 25% activation); enzyme is not affected by Ca2+, Cu2+, and Zn2+
Activators (+): enzyme is not affected by 2-mercaptoethanol and EDTA
Inhibitors (-): guanidinium hydrochloride (3.5-4.0 M, inactivation); no inhibition by xylose and acetate, enzyme is not affected by 2-mercaptoethanol and EDTA; SDS (0.5% inhibit the single enzyme, but 5% do not affect the aggregated enzyme); Trypsin (single enzyme loses its activity completely after 30 min at 37°C, while the aggregated enzyme shows 75-80% remaining activity after 60 min incubation at 37°C); Urea (7.0 M, inactivation)
KM: 0.36 mM for 4-nitrophenyl acetate (pH 6.5, 50°C)
Specific activity: 80 µmol/min/mg (purified single enzyme)
Localisation: extracellular
Post-translational modification: no glycoprotein
Subunits: monomer (1 * 30000, SDS-PAGE)
Molecular weight: the enzyme is aggregated with a cellobiase tetramer to form a 80 kDa protein complex; 30000 Da (gel filtration)
pH optimum: 6.5
pH range: 5-8
Temperature optimum: the temperature optimum is increased by aggregation of the enzyme with cellobiase; 45 °C (single enzyme); 55 °C (aggregated enzyme)
pI: 7.3-7.4 (chromatocfocusing)
Thermal stability: the enzyme aggregated with cellobiase shows higher thermal stability than the isolated purified enzyme; 35 °C (single enzyme); 50 °C (30 min, pH 6.5, single enzyme, complete loss of activity); 70 °C (aggregated enzyme)
Stability: the enzyme aggregated with cellobiase shows higher thermal stability, temperature optimum, and resistance to chemical denaturants than the isolated purified enzyme
Purification: purification of the enzyme as a single 30 kDa protein, 60fold, and aggregated with cellobiase to a 80 kDa protein complex
Names used: acetyl (xylan) esterase; Acetyl esterase; AE

Harrison, M.J.; Wathugala, I.M.; Tenkanen, M.; Packer, N.H.; Nevalainen, K.M. Glycosylation of acetylxylan esterase from Trichoderma reesei (2002), Glycobiology, 12, 291-298.
Organisms: Trichoderma reesei, Trichoderma reesei RUT C-30
Protein: 3 isozymes [Trichoderma reesei, Trichoderma reesei RUT C-30]
Reaction and mechanism: acetylxylan + 3 H2O = 3 acetic acid + xylan (catalyses the hydrolysis of acetyl groups from polymeric xylan, acetylated xylose, acetylated glucose, alpha-naphthyl acetate, p-nitrophenyl acetate but not from triacetylglycerol. Does not act on acetylated mannan or pectin.) [Trichoderma reesei]
Substrates and products: acetylated xylan + H2O -> xylan + acetate [Trichoderma reesei, Trichoderma reesei RUT C-30]
Post-translational modification: glycoprotein (heterogenous N- and O-linked glycosylation, the N-glycan is phosphorylted and highly mannosylated GlcNAc2Man(1-6)phosphate, the O-glycan consists of mannose, galactose, and possibly glucose as monosaccharide and disaccharide substituents) [Trichoderma reesei]; side-chain modification (sulfation of the linker region) [Trichoderma reesei]
pI: 5 (isozyme 1, 2D SDS-PAGE) [Trichoderma reesei]; 5.3 (isozyme 2, 2D SDS-PAGE) [Trichoderma reesei]; 5.9 (isozyme 3, 2D SDS-PAGE) [Trichoderma reesei]
Names used: AXE [Trichoderma reesei]

Ghosh, D.; Sawicki, M.; Lala, P.; Erman, M.; Pangborn, W.; Eyzaguirre, J.; Gutierrez, R.; Jornvall, H.; Thiel, D.J. Multiple conformations of catalytic serine and histidine in acetylxylan esterase at 0.90 A (2001), J. Biol. Chem., 276, 11159-11166.
Organisms: Talaromyces purpureogenus
Protein: axe-2 (O59893)
Reaction and mechanism: acetylxylan + 3 H2O = 3 acetic acid + xylan (catalyses the hydrolysis of acetyl groups from polymeric xylan, acetylated xylose, acetylated glucose, alpha-naphthyl acetate, p-nitrophenyl acetate but not from triacetylglycerol. Does not act on acetylated mannan or pectin, reaction mechanism, catalytic triad consists of Ser90, His187, and Asp175)
Substrates and products: acetylated xylan + H2O -> xylan + acetate (acetate esters of D-xylanopyranose residues in xylan substrates)
Crystal structure: protein solution: ammonium sulfate in 50 mM citrate buffer, pH 5.3, X-ray diffraction structure determination at 0.9 and 1.1 A, analysis of the multiple conformations of the active site residues Ser90 and His187
Names used: AXEII

Altaner, C.; Saake, B.; Tenkanen, M.; Eyzaguirre, J.; Faulds, C.B.; Biely, P.; Viikari, L.; Siika-aho, M.; Puls, J. Regioselective deacetylation of cellulose acetates by acetyl xylan esterases of different CE-families (2003), J. Biotechnol., 105, 95-104.
Organisms: Schizophyllum commune, Streptomyces lividans, Trichoderma reesei, Talaromyces purpureogenus
Protein: acetyl xylan esterase I, AXE I; actely xylan esterase II, AXE II [Talaromyces purpureogenus]
Reaction and mechanism: acetylxylan + 3 H2O = 3 acetic acid + xylan (catalyses the hydrolysis of acetyl groups from polymeric xylan, acetylated xylose, acetylated glucose, alpha-naphthyl acetate, p-nitrophenyl acetate but not from triacetylglycerol. Does not act on acetylated mannan or pectin.) [Talaromyces purpureogenus, Trichoderma reesei, Streptomyces lividans, Schizophyllum commune]
Substrates and products: cellulose acetate + H2O -> cellulose + acetate [Talaromyces purpureogenus, Trichoderma reesei]; cellulose acetate + H2O -> cellulose + acetate (cleavage of acetyl at position C2) [Talaromyces purpureogenus]; cellulose acetate + H2O -> cellulose + acetate (cleavage of acetyl at position C3) [Streptomyces lividans]; cellulose acetate + H2O -> cellulose + acetate (cleavage of acetyl at positions C2 and C3) [Schizophyllum commune]
Subunits: x * 34000 [Trichoderma reesei, Streptomyces lividans]; x * 23000 [Talaromyces purpureogenus]; x * 31000 [Schizophyllum commune]; x * 48000 [Talaromyces purpureogenus]
Molecular weight: 23000 Da (x * 23000) [Talaromyces purpureogenus]; 31000 Da (x * 31000) [Schizophyllum commune]; 34000 Da (x * 34000) [Trichoderma reesei, Streptomyces lividans]; 48000 Da (x * 48000) [Talaromyces purpureogenus]
pH optimum: 5-6 [Trichoderma reesei]; 5.3 [Talaromyces purpureogenus]; 5.5-6 [Talaromyces purpureogenus]; 6-7.5 [Streptomyces lividans]; 7.7 [Schizophyllum commune]
Temperature optimum: 40 °C (assay at) [Talaromyces purpureogenus, Trichoderma reesei, Streptomyces lividans, Schizophyllum commune]
pI: 3.4 [Schizophyllum commune]; 6.8 [Trichoderma reesei]; 7.5 [Talaromyces purpureogenus]; 7.8 [Talaromyces purpureogenus]; 9 [Streptomyces lividans]
Names used: acetyl xylan esterase [Trichoderma reesei, Streptomyces lividans, Schizophyllum commune]; acetyl xylan esterase I [Talaromyces purpureogenus]; acetyl xylan esterase II [Talaromyces purpureogenus]; AXE [Trichoderma reesei, Streptomyces lividans, Schizophyllum commune]; AXE I [Talaromyces purpureogenus]; AXE II [Talaromyces purpureogenus]; enzyme belongs to carbohydrate esterase family 1 [Talaromyces purpureogenus, Schizophyllum commune]; enzyme belongs to carbohydrate esterase family 4 [Streptomyces lividans]; enzyme belongs to carbohydrate esterase family 5 [Talaromyces purpureogenus, Trichoderma reesei]

Hakulinen, N.; Tenkanen, M.; Rouvinen, J. Three-dimensional structure of the catalytic core of acetylxylan esterase from Trichoderma reesei: insights into the deacetylation mechanism (2000), J. Struct. Biol., 132, 180-190.
Organisms: Trichoderma reesei
Protein: axe1 (Q99034)
Reaction and mechanism: acetylxylan + 3 H2O = 3 acetic acid + xylan (catalyses the hydrolysis of acetyl groups from polymeric xylan, acetylated xylose, acetylated glucose, alpha-naphthyl acetate, p-nitrophenyl acetate but not from triacetylglycerol. Does not act on acetylated mannan or pectin, reaction mechanism, enzyme is a serine esterase containing an oxyanion hole and a catalytic triad build of Ser90, His187, and Asp175, substrate binding model)
Substrates and products: acetylated xylan + H2O -> xylan + acetate (catalytic mechanism, substrate with mono- and double acetylated residues, the enzyme cannot remove acetyl groups located close to large side groups such as 4-O-methylglucuronic acid)
Crystal structure: purified catalytic core of the enzyme at 10 mg/ml, hanging drop vapour diffusion method, room temperature, protein solution: sodium acetate, pH 5.0, reservoir solution: potassium/sodium tartrate 1.1 M, TES buffer 0.1 M, pH 8.2, in the ratio 2:1:1 with a Trixton X-100 solution, few weeks, X-ray diffraction structure determination and analysis at 1.9 A, structure model

Biely, P.; Mastihubova, M.; la Grange, D.C.; van Zyl, W.H.; Prior, B.A. Enzyme-coupled assay of acetylxylan esterases on monoacetylated 4-nitrophenyl beta-D-xylopyranosides (2004), Anal. Biochem., 332, 109-115.
Organisms: Schizophyllum commune, Streptomyces lividans
Specific activity: beta-xylosidase-coupled assay of acetylxylan esterases using monoacetylated 4-nitrophenyl beta-D-xylopyranosides [Streptomyces lividans, Schizophyllum commune]
Application: analysis (beta-xylosidase-coupled assay of acetylxylan esterases using monoacetylated 4-nitrophenyl beta-D-xylopyranosides) [Streptomyces lividans, Schizophyllum commune]
Names used: AcXE [Streptomyces lividans, Schizophyllum commune]

Krastanova, I.; Guarnaccia, C.; Zahariev, S.; Degrassi, G.; Lamba, D. Heterologous expression, purification, crystallization, X-ray analysis and phasing of the acetyl xylan esterase from Bacillus pumilus (2005), Biochim. Biophys. Acta, 1748, 222-230.
Organisms: Bacillus pumilus, Bacillus pumilus PS213
Protein: PS213 [Bacillus pumilus, Bacillus pumilus PS213]
Natural substrates and products: accessory enzyme in plant cell wall hemicellulose biodegradation pathway [Bacillus pumilus, Bacillus pumilus PS213]
Specific activity: 186.5 µmol/min/mg [Bacillus pumilus]
Variants: S181A (inactive mutant) [Bacillus pumilus]
Subunits: oligomer (6 * or 7 * 38000, SDS-PAGE) [Bacillus pumilus]
Molecular weight: 38000 Da (6 * or 7 * 38000, SDS-PAGE) [Bacillus pumilus]; 260000 Da (gel filtration) [Bacillus pumilus]
Crystal structure: recombinant wild-type enzyme, hanging drop vapor diffusion method, in a micro-batch experiment. Rod-like diffraction quality crystals are obtained using 10% PEG 6000, 0.1 M MES pH 6.0 and a wide range of LiCl concentrations (0.2-1.0 M) as precipitating agent. Two different crystal forms, bith belonging to space group P2(1), are characterized, diffracting X-rays to 2.5 and 1.9 A resolution. 12 molecules in the asymmetric unit of either crystal forms are arranged as two doughnut-like hexamers, each one encompassing a local 32 symmewtry. Catalytic inactive mutant S181A is also crystallized [Bacillus pumilus]
Cloning: heterologous expression [Bacillus pumilus]
Names used: AXE [Bacillus pumilus]

Koseki, T.; Miwa, Y.; Fushinobu, S.; Hashizume, K. Biochemical characterization of recombinant acetyl xylan esterase from Aspergillus awamori expressed in Pichia pastoris: mutational analysis of catalytic residues (2005), Biochim. Biophys. Acta, 1749, 7-13.
Organisms: Aspergillus awamori
Substrates and products: (25R)-3beta-hydroxycholest-5-en-27-oate + H2O -> ?; 1-naphthyl acetate + H2O -> 1-naphthol + acetate; alpha-naphthyl propionate + H2O -> 1-naphthol + propionate; no activity towards acyl-chain substrates containing four or more carbon atoms, methyl esters of ferulic, caffeic or sinapic acids
KM: 1.43 mM for (25R)-3beta-hydroxycholest-5-en-27-oate (substrate: alpha-naphthylacetate, wild-type enzyme); 1.5-2 mM for (25R)-3beta-hydroxycholest-5-en-27-oate (substrate: alpha-naphthylacetate, mutant enzyme D168A); 1.8 mM for (25R)-3beta-hydroxycholest-5-en-27-oate (substrate: alpha-naphthylacetate, mutant enzyme S146A)
kcat: 0.53 s-1 for 1-naphthyl acetate (substrate: alpha-naphthylacetate, wild-type enzyme); 60.5 s-1 for 1-naphthyl acetate (substrate: alpha-naphthylacetate, mutant enzyme S146A); 81.9 s-1 for 1-naphthyl acetate (substrate: alpha-naphthylacetate, wild-type enzyme); 131.3 s-1 for 1-naphthyl acetate (substrate: alpha-naphthylacetate, mutant enzyme D168A); 411 s-1 for 1-naphthyl acetate (substrate: alpha-naphthylacetate, mutant enzyme D168A)
Specific activity: 3.9 µmol/min/mg (substrate: alpha-naphthylpropionate, mutant enzyme S146A); 5 µmol/min/mg (substrate: alpha-naphthylpropionate, wild-type D168A); 6.6 µmol/min/mg (substrate: alpha-naphthylpropionate, wild-type enzyme); 14.7 µmol/min/mg (substrate: alpha-naphthylacetate, mutant enzyme S146A); 19 µmol/min/mg (substrate: alpha-naphthylacetate, mutant enzyme D168A); 19.7 µmol/min/mg (substrate: alpha-naphthylacetate, wild-type enzyme)
Source tissue: culture medium (recombinant enzyme expressed by Pichia pastoris)
Variants: D168A (kcat/Km for alpha-naphthylacetate is 1.7fold lower than the wild-type value); D202A (inactive mutant enzyme); D202A (mutant shows greater synthetic activity of ethyl n-hexanoate as compared with the wild-type. kcat/Km for alpha-naphthylacetate is 1.5fold higher than the wild-type value); S119A (inactive mutant enzyme); S146A (mutant enzyme shows lower specific activity towards the C2 substrate and higher thermal stability than wild-type enzyme. the lower activity is due to a combination of increased Km and decreased kcat. The catalytic efficiency of the mutant is 41% lower than that of wild-type enzyme)
pH optimum: 6-7 (alpha-naphthylacetate, wild-type enzyme and mutant enzymes S146A and D168A)
pH range: 5-8 (pH 5: wild-type enzyme shows about 55% of maximal activity, mutant enzymes S146A and D168A show about 35% of maximal activity, pH 8.0: wild-type enzyme shows about 40% of maximal activity, mutant enzymes S146A and D168A show about 75% of maximal activity)
pH stability: 5 (37°C, 1 h, wild-type enzyme loses about 30% of initial activity, mutant enzyme S146A loses about 25% of initial activity, mutant enzyme D168A loses about 35% of initial activity); 7-9 (37°C, 1 h, wild-type enzyme and mutant enzymes S146A and D168A are stable); 10 (37°C, 1 h, wild-type enzyme loses about 20% of initial activity, mutant enzyme S146A loses about 65% of initial activity, mutant enzyme D168A loses about 40% of initial activity)
Cloning: expression in Pichia pastoris by fusing to the Saccharomyces cerevisiae alpha-factor secretion signal peptide

Puchart, V.; Gariepy, M.C.; Shareck, F.; Dupont, C. Identification of catalytically important amino acid residues of Streptomyces lividans acetylxylan esterase A from carbohydrate esterase family 4 (2006), Biochim. Biophys. Acta, 1764, 263-274.
Organisms: Streptomyces lividans
Substrates and products: 2,3,4-tri-O-acetyl-beta-D-xylopyranoside + H2O -> ?; acetylated xylan + H2O -> xylan + acetate; N,N'-diacetylchitobiose + H2O -> ?
Variants: D12A (no activity with acetylated xylan, activity with methyl 2,3,4-tri-O-acetyl-beta-D-xylopyranoside is 6.5% of the wild-type activity, activity with N,N'-diacetylchitobiose is 4.5% of the wild-type activity); D12N (activity with acetylated xylan is 3.2% of the wild-type activity, activity with methyl 2,3,4-tri-O-acetyl-beta-D-xylopyranoside is 8.1% of the wild-type activity, activity with N,N'-diacetylchitobiose is 6.3% of the wild-type activity); D130A (no activity with acetylated xylan, activity with methyl 2,3,4-tri-O-acetyl-beta-D-xylopyranoside is 11.2% of the wild-type activity, activity with N,N'-diacetylchitobiose is 6.5% of the wild-type activity); D130E (activity with acetylated xylan is 27.7% of the wild-type activity, activity with methyl 2,3,4-tri-O-acetyl-beta-D-xylopyranoside is 14.3% of the wild-type activity, activity with N,N'-diacetylchitobiose is 6.1% of the wild-type activity); D130N (no activity with acetylated xylan, activity with methyl 2,3,4-tri-O-acetyl-beta-D-xylopyranoside is 7.0% of the wild-type activity, activity with N,N'-diacetylchitobiose is 5.1% of the wild-type activity); D130Q (activity with acetylated xylan is 10% of the wild-type activity, activity with methyl 2,3,4-tri-O-acetyl-beta-D-xylopyranoside is 12.1% of the wild-type activity, activity with N,N'-diacetylchitobiose is 5.4% of the wild-type activity); D13A (no activity with acetylated xylan, activity with methyl 2,3,4-tri-O-acetyl-beta-D-xylopyranoside is 7.8% of the wild-type activity, activity with N,N'-diacetylchitobiose is 8.6% of the wild-type activity); D156A (activity with acetylated xylan is 42% of the wild-type activity, activity with methyl 2,3,4-tri-O-acetyl-beta-D-xylopyranoside is 41.4% of the wild-type activity, activity with N,N'-diacetylchitobiose is 48.6% of the wild-type activity); D156E (activity with acetylated xylan is 81.7% of the wild-type activity, activity with methyl 2,3,4-tri-O-acetyl-beta-D-xylopyranoside is 50.8% of the wild-type activity, activity with N,N'-diacetylchitobiose is 56.7% of the wild-type activity); D156N (activity with acetylated xylan is 52.5% of the wild-type activity, activity with methyl 2,3,4-tri-O-acetyl-beta-D-xylopyranoside is 35.8% of the wild-type activity, activity with N,N'-diacetylchitobiose is 24.2% of the wild-type activity); D156Q (activity with acetylated xylan is 63.2% of the wild-type activity, activity with methyl 2,3,4-tri-O-acetyl-beta-D-xylopyranoside is 36.6% of the wild-type activity, activity with N,N'-diacetylchitobiose is 19.6% of the wild-type activity); H155A (activity with acetylated xylan is 5.2% of the wild-type activity, activity with methyl 2,3,4-tri-O-acetyl-beta-D-xylopyranoside is 9.9% of the wild-type activity, activity with N,N'-diacetylchitobiose is 2.8% of the wild-type activity); H62A (activity with acetylated xylan is 13.2% of the wild-type activity, activity with methyl 2,3,4-tri-O-acetyl-beta-D-xylopyranoside is 10.3% of the wild-type activity, activity with N,N'-diacetylchitobiose is 4.2% of the wild-type activity); H66A (activity with acetylated xylan is 30.5% of the wild-type activity, activity with methyl 2,3,4-tri-O-acetyl-beta-D-xylopyranoside is 8.3% of the wild-type activity, activity with N,N'-diacetylchitobiose is 3.5% of the wild-type activity); H68A (activity with acetylated xylan is 94.9% of the wild-type activity, activity with methyl 2,3,4-tri-O-acetyl-beta-D-xylopyranoside is 36% of the wild-type activity, activity with N,N'-diacetylchitobiose is 35.1% of the wild-type activity); S63A/H66A (activity with acetylated xylan is 63.9% of the wild-type activity, activity with methyl 2,3,4-tri-O-acetyl-beta-D-xylopyranoside is 11.9% of the wild-type activity, activity with N,N'-diacetylchitobiose is 5.0% of the wild-type activity); S63A/H66D (activity with acetylated xylan is 32.9% of the wild-type activity, activity with methyl 2,3,4-tri-O-acetyl-beta-D-xylopyranoside is 5.5% of the wild-type activity, activity with N,N'-diacetylchitobiose is 4.4% of the wild-type activity)
Names used: acetylxylan esterase A

Kam, D.K.; Jun, H.S.; Ha, J.K.; Inglis, G.D.; Forsberg, C.W. Characteristics of adjacent family 6 acetylxylan esterases from Fibrobacter succinogenes and the interaction with the Xyn10E xylanase in hydrolysis of acetylated xylan (2005), Can. J. Microbiol., 51, 821-832.
Organisms: Fibrobacter succinogenes, Fibrobacter succinogenes S85
Protein: S85 [Fibrobacter succinogenes, Fibrobacter succinogenes S85]
Natural substrates and products: the action of xylanase on acetylated xylan is dependent upon the initial activity of acetylxylan esterase Axe6A [Fibrobacter succinogenes, Fibrobacter succinogenes S85]
Substrates and products: acetylated birch-wood xylan + H2O -> acetate + birch-wood xylan (5.6% of the activity with alpha-naphthyl acetate, acetylxylan esterase Axe6A) [Fibrobacter succinogenes, Fibrobacter succinogenes S85]; acetylated birch-wood xylan + H2O -> acetate + birch-wood xylan (5.8% of the activity with alpha-naphthyl acetate, acetylxylan esterase Axe6B) [Fibrobacter succinogenes, Fibrobacter succinogenes S85]; alpha-naphthyl acetate + H2O -> 1-naphthol + acetate [Fibrobacter succinogenes, Fibrobacter succinogenes S85]; alpha-naphthyl propionate + H2O -> 1-naphthol + propionate (14.6% of the activity with alpha-naphthyl acetate, acetylxylan esterase Axe6B) [Fibrobacter succinogenes, Fibrobacter succinogenes S85]; alpha-naphthyl propionate + H2O -> 1-naphthol + propionate (15.2% of the activity with alpha-naphthyl acetate, acetylxylan esterase Axe6A) [Fibrobacter succinogenes]; beta-naphthyl propionate + H2O -> 2-naphthol + propionate (41.6% of the activity with alpha-naphthyl acetate, acetylxylan esterase Axe6A) [Fibrobacter succinogenes]; beta-naphthyl propionate + H2O -> 2-naphthol + propionate (57.3% of the activity with alpha-naphthyl acetate, acetylxylan esterase Axe6B) [Fibrobacter succinogenes]; D-glucose pentaacetate + H2O -> ? (10.0% of the activity with alpha-naphthyl acetate, acetylxylan esterase Axe6B) [Fibrobacter succinogenes]; D-glucose pentaacetate + H2O -> ? (10.3% of the activity with alpha-naphthyl acetate, acetylxylan esterase Axe6A) [Fibrobacter succinogenes]; D-xylose tetraacetate + H2O -> ? (10.3% of the activity with alpha-naphthyl acetate, acetylxylan esterase Axe6A) [Fibrobacter succinogenes]; D-xylose tetraacetate + H2O -> ? (5.0% of the activity with alpha-naphthyl acetate, acetylxylan esterase Axe6B) [Fibrobacter succinogenes]
Inhibitors (-): Co2+ (10 mM, acetylxylan esterase Axe6B) [Fibrobacter succinogenes]; Cu2+ (10 mM, acetylxylan esterase Axe6B; 1 mM, more than 50% inhibition, acetylxylan esterase Axe6A) [Fibrobacter succinogenes]; Fe2+ (10 mM, acetylxylan esterase Axe6B; 1 mM, more than 50% inhibition, acetylxylan esterase Axe6A) [Fibrobacter succinogenes]; Mg2+ (10 mM, acetylxylan esterase Axe6B) [Fibrobacter succinogenes]; Mn2+ (10 mM, acetylxylan esterase Axe6B) [Fibrobacter succinogenes]; Exe6B is not inhibited by 10 mM Ca2+, acetylxylan esterase Axe6B; unaffected by Mn2+, Co2+, Ca2+, Mg2+ and EDTA at 10 mM, acetylxylan esterase Axe6A [Fibrobacter succinogenes]; Zn2+ (10 mM, acetylxylan esterase Axe6B; 1 mM, more than 50% inhibition, acetylxylan esterase Axe6A) [Fibrobacter succinogenes]
KM: 0.056 mM for Alpha-naphthyl acetate (pH 6.5, 37°C, acetylxylan esterase Axe6B) [Fibrobacter succinogenes]; 0.084 mM for Alpha-naphthyl acetate (pH 6.5, 37°C, acetylxylan esterase Axe6A) [Fibrobacter succinogenes]
Specific activity: 58.6 µmol/min/mg (acetylxylan esterase Axe6B) [Fibrobacter succinogenes]; 113 µmol/min/mg (acetylxylan esterase Axe6A) [Fibrobacter succinogenes]
Subunits: x * 58600, calculated from sequence, acetylxylan esterase Axe6A [Fibrobacter succinogenes]; x * 60500, calculated from sequence, acetylxylan esterase Axe6B [Fibrobacter succinogenes]
Molecular weight: 58600 Da (x * 58600, calculated from sequence, acetylxylan esterase Axe6A) [Fibrobacter succinogenes]; 60500 Da (x * 60500, calculated from sequence, acetylxylan esterase Axe6B) [Fibrobacter succinogenes]
pH optimum: 6.5-8.5 (acetylxylan esterase Axe6A) [Fibrobacter succinogenes]; 7.5 (acetylxylan esterase Axe6A) [Fibrobacter succinogenes]
Temperature optimum: 40 °C (acetylxylan esterase Axe6A) [Fibrobacter succinogenes]; 40 °C (acetylxylan esterase Axe6B) [Fibrobacter succinogenes]
pI: 5.43 (calculated from sequence, acetylxylan esterase Axe6B) [Fibrobacter succinogenes]; 5.52 (calculated from sequence, acetylxylan esterase Axe6A) [Fibrobacter succinogenes]
Purification: expression in Escherichia coli [Fibrobacter succinogenes]
Names used: Axe6A [Fibrobacter succinogenes]; Axe6B [Fibrobacter succinogenes]

Mastihubova, M.; Biely, P. Deoxy and deoxyfluoro analogues of acetylated methyl beta-D-xylopyranoside--substrates for acetylxylan esterases (2004), Carbohydr. Res., 339, 2101-2110.
Organisms: Schizophyllum commune, Trichoderma reesei
Natural substrates and products: methyl beta-D-xylopyranoside 2,3,4-tri-O-acetate + H2O -> ? [Trichoderma reesei, Schizophyllum commune]; methyl beta-D-xylopyranoside 2,4-di-O-acetate + H2O -> ? (43% of the activity with methyl beta-D-xylopyranoside 2,3,4-tri-O-acetate) [Schizophyllum commune]; methyl beta-D-xylopyranoside 2,4-di-O-acetate + H2O -> ? (500% of the activity with methyl beta-D-xylopyranoside 2,3,4-tri-O-acetate) [Trichoderma reesei]; methyl beta-D-xylopyranoside 2-deoxy-2-fluoro-3,4-di-O-acetate + H2O -> ? (180% of the activity with methyl beta-D-xylopyranoside 2,3,4-tri-O-acetate) [Schizophyllum commune]; methyl beta-D-xylopyranoside 2-deoxy-2-fluoro-3,4-di-O-acetate + H2O -> ? (220% of the activity with methyl beta-D-xylopyranoside 2,3,4-tri-O-acetate) [Trichoderma reesei]; methyl beta-D-xylopyranoside 2-deoxy-3,4-di-O-acetate + H2O -> ? (142% of the activity with methyl beta-D-xylopyranoside 2,3,4-tri-O-acetate) [Schizophyllum commune]; methyl beta-D-xylopyranoside 2-deoxy-3,4-di-O-acetate + H2O -> ? (38% of the activity with methyl beta-D-xylopyranoside 2,3,4-tri-O-acetate) [Trichoderma reesei]; methyl beta-D-xylopyranoside 3 deoxy-3-fluoro-2,4-di-O-acetate + H2O -> ? (186% of the activity with methyl beta-D-xylopyranoside 2,3,4-tri-O-acetate) [Schizophyllum commune]; methyl beta-D-xylopyranoside 3 deoxy-3-fluoro-2,4-di-O-acetate + H2O -> ? (650% of the activity with methyl beta-D-xylopyranoside 2,3,4-tri-O-acetate) [Trichoderma reesei]; methyl beta-D-xylopyranoside 3,4-di-O-acetate + H2O -> ? (170% of the activity with methyl beta-D-xylopyranoside 2,3,4-tri-O-acetate) [Trichoderma reesei]; methyl beta-D-xylopyranoside 3,4-di-O-acetate + H2O -> ? (322% of the activity with methyl beta-D-xylopyranoside 2,3,4-tri-O-acetate) [Schizophyllum commune]; methyl beta-D-xylopyranoside 3-deoxy-2,4-di-O-acetate + H2O -> ? (12 of the activity with methyl beta-D-xylopyranoside 2,3,4-tri-O-acetate) [Trichoderma reesei]; methyl beta-D-xylopyranoside 3-deoxy-2,4-di-O-acetate + H2O -> ? (8% of the activity with methyl beta-D-xylopyranoside 2,3,4-tri-O-acetate) [Schizophyllum commune]
Names used: AcXE [Trichoderma reesei, Schizophyllum commune]

Ro, H.S.; Hong, H.P.; Kho, B.H.; Kim, S.; Chung, B.H. Genome-wide cloning and characterization of microbial esterases (2004), FEMS Microbiol. Lett., 233, 97-105.
Organisms: Enterococcus faecalis
Protein: EF_1236 (Q835Y2) (V583)
Substrates and products: no tributyrin hydrolyzing activity
Names used: acetyl xylan esterase, putative

Taylor, E.J.; Gloster, T.M.; Turkenburg, J.P.; Vincent, F.; Brzozowski, A.M.; Dupont, C.; Shareck, F.; Centeno, M.S.; Prates, J.A.; Puchart, V.; Ferreira, L.M.; Fontes, C.M.; Biely, P.; Davies, G.J. Structure and activity of two metal ion-dependent acetylxylan esterases involved in plant cell wall degradation reveals a close similarity to peptidoglycan deacetylases (2006), J. Biol. Chem., 281, 10968-10975.
Organisms: Acetivibrio thermocellus, Streptomyces lividans
Substrates and products: 2-O-acetyl-4-nitrophenyl beta-D-xylopyranoside + H2O -> acetate + 4-nitrophenyl-beta-D-xylopyranoside [Streptomyces lividans, Acetivibrio thermocellus]; 4-nitrophenyl acetate + H2O -> 4-nitrophenol + acetate [Streptomyces lividans, Acetivibrio thermocellus]
Metals and ions: Cd2+ (metal ion-dependent enzyme, Mn2+ gives 46% of the activity with Co2+) [Streptomyces lividans]; Cd2+ (metal ion-dependent enzyme, Mn2+ gives 6% of the activity with Co2+) [Acetivibrio thermocellus]; Co2+ (metal ion-dependent enzyme, possesses a single metal center with a chemical preference for Co2+) [Streptomyces lividans, Acetivibrio thermocellus]; Mn2+ (metal ion-dependent enzyme, Mn2+ gives 3.5% of the activity with Co2+) [Acetivibrio thermocellus]; Mn2+ (metal ion-dependent enzyme, Mn2+ gives 40-45% of the activity with Co2+) [Streptomyces lividans, Acetivibrio thermocellus]; completely inactive with Mg2+ [Streptomyces lividans]; Ni2+ (metal ion-dependent enzyme, Mn2+ gives 10% of the activity with Co2+) [Streptomyces lividans]; Ni2+ (metal ion-dependent enzyme, Mn2+ gives 35% of the activity with Co2+) [Acetivibrio thermocellus]; Zn2+ (metal ion-dependent enzyme, Mn2+ gives 33% of the activity with Co2+) [Streptomyces lividans]; Zn2+ (metal ion-dependent enzyme, Mn2+ gives 6% of the activity with Co2+) [Acetivibrio thermocellus]
Inhibitors (-): EDTA [Acetivibrio thermocellus, Streptomyces lividans]
KM: 1 mM for 2-O-acetyl-4-nitrophenyl beta-D-xylopyranoside [Streptomyces lividans]
kcat: 118 s-1 for 2-O-acetyl-4-nitrophenyl beta-D-xylopyranoside [Streptomyces lividans]
Crystal structure: fragment encoding the CE4 domain in complex with Cd2+, Mg2+ or Co2+, vapour-diffusion hanging-drop method [Acetivibrio thermocellus]; fragment encoding the CE4 domain, vapour-diffusion hanging-drop method [Streptomyces lividans]
Purification: recombinant, fragment encoding the CE4 domain [Streptomyces lividans, Acetivibrio thermocellus]
Names used: SlCE4 [Acetivibrio thermocellus]

Koseki, T.; Miwa, Y.; Akao, T.; Akita, O.; Hashizume, K. An Aspergillus oryzae acetyl xylan esterase: molecular cloning and characteristics of recombinant enzyme expressed in Pichia pastoris (2006), J. Biotechnol., 121, 381-389.
Organisms: Aspergillus oryzae
Protein: axeA (Q75P26)
Substrates and products: 1-naphthyl acetate + H2O -> 1-naphthol + acetate; acetylated birchwood xylan + H2O -> acetate + birchwood xylan; alpha-naphthyl propionate + H2O -> 1-naphthol + propionate; no activity towards acyl-chain substrates containing four or more carbon atoms, methyl esters of ferulic, caffeic or sinapic acids
Source tissue: culture medium (recombinant AoAXE is secreted by the aid of fused alpha-factor secretion signal peptide)
Post-translational modification: glycoprotein (the recombinant enzyme appears to possess ASn-linked high-mannose oligosaccharides)
Subunits: x * 31000, SDS-PAGE
Molecular weight: 31000 Da (x * 31000, SDS-PAGE)
pH optimum: 6
pH range: 5-8 (pH 5.0: about 40% of maximal activity, pH 8.0: about 50% of maximal activity)
Temperature optimum: 45 °C
Temperature range: 35-55 °C (35°C: about 75% of maximal activity, 55°C: about 60% of maximal activity)
pH stability: 5 (room temperature, 1 h, about 50% loss of activity); 6-7 (room temperature, 1 h, stable); 8 (room temperature, 1 h, about 10% loss of activity)
Cloning: expression in Pichia pastoris, recombinant AoAXE is secreted by the aid of fused alpha-factor secretion signal peptide
Names used: AoAXE